Zolazepam hydrochloride (USP)
KEGG drug D06377

Properties
  Formula: C15H15FN4O. HCl
  Exact mass: 322.0997
  Mol weight: 322.76

Efficacy
  Sedative-hypnotic

Comment
  Component of Telazol (TN)

Cross-references
  CAS: 33754-49-3
  PubChem: 47208034
  LigandBox: D06377
  NIKKAJI: J311.460K
